Target: PNPLA4
Organism: Homo sapiens
Identifier: P41247
Protein name: Patatin-like phospholipase domain-containing protein 4

Regulation collected from pathway and interaction resources:
AR (Androgen receptor) regulates transcription of PNPLA4 [DoRothEA-reviews, DoRothEA confidence A; PMID 17721441]

Intercellular roles and location: intracellular